Gtpbp8 (MGI:MGI:1913317)
GO-CAM causal activity model. Organism: Mus musculus.

Annotated activities:
- Gtpbp8 has no recorded biological process [GO_REF:0000015]
Other statements:
- Gtpbp8 (located in mitochondrion) [PMID 18614015]